Pathway figure: Reduced SCFA-producing gut microbes are involved in the inflammatory activation in Kawasaki disease
Paper: The reduced SCFA-producing gut microbes are involved in the inflammatory activation in Kawasaki disease. Fangyan Wang, et al. Front Immunol. 2023;14:1124118. PMC10309029, F7
Candidate Homo sapiens genes, from OCR of the figure and alias matching: AIMP2, MAPK8, MAPK9, MAPK10, EPHB2, MAPK1, MAPK3, CRK, MAPK14, GRAP2, AHSA1, POLDIP2, MAPK11, MAPK12, MAPK13, ICAM1

Caption: Gut dysbiosis in the pathogenesis of KD. The diversity of gut microbiota in the KD mouse model were reduced, especially the SCFAs-producing probiotics. The leaky gut was associated with the decrease of tight junction proteins in gut dysbiosis. The altered gut microbiota could influence on the production and transportation of SCFAs to regulate inflammatory responses. The potential therapeutic effect of butyrate may work on promoting the MKP-1 expression to inhibit MAPK pathway so as to reduce the inflammation.
